pathway: Puromycin biosynthesis

ModelSEED model template for microbial. Each reaction is followed by the functional roles that bring it into a model.

ATP + NAD <=> NADH + H+ + 3'-Keto-3'-deoxy-ATP (rxn03938; gapfilling)
L-Tyrosine + 3'-Amino-3'-deoxy-AMP <=> H2O + N6,N6,O-Trimethylpuromycin-5'-phosphate (rxn03941; gapfilling)
Acetyl-CoA + N6,N6,O-Trimethylpuromycin-5'-phosphate <=> CoA + H+ + N-Acetyl-N6,N6,O-tridemethylpuromycin-5'-phosphate (rxn03942; conditional)
S-Adenosyl-L-methionine + N-Acetyl-N6,N6,O-tridemethylpuromycin-5'-phosphate <=> S-Adenosyl-homocysteine + H+ + N-Acetyl-N6,O-didemethylpuromycin-5'-phosphate (rxn03943; conditional)
S-Adenosyl-L-methionine + N-Acetyl-N6,O-didemethylpuromycin-5'-phosphate <=> S-Adenosyl-homocysteine + H+ + N-Acetyl-O-demethylpuromycin-5'-phosphate (rxn03944; conditional)
S-Adenosyl-L-methionine + N-Acetyl-O-demethylpuromycin <=> S-Adenosyl-homocysteine + H+ + N-Acetylpuromycin (rxn03946; conditional)
H2O + N-Acetylpuromycin <=> Acetate + Puromycin (rxn03947; gapfilling)